Pathway figure: Map of the lab cluster comprising genes for labrenzin production
Paper: Genome of Labrenzia sp. PHM005 Reveals a Complete and Active Trans-AT PKS Gene Cluster for the Biosynthesis of Labrenzin. Dina Kačar, et al. Front Microbiol. 2019;10:2561. PMC6855096, F2

Caption: (A) Map of the lab cluster comprising genes for labrenzin production. (B) Scheme predicting the pederin/onnamide modular biosynthesis in a free-living Alfaproteobacterium Labrenzia sp. PHM005. Specific domains have been identified and analyzed using antiSMASH. Domains (shown in circles) that are part of the same module are represented in the same color, less the putative non-functional domains in white. Module boundaries are defined as described by . GNAT, GCN5-related N-acetyltransferase domain; ACP, acyl carrier protein domain; KS, ketosynthase domain; KS0, non-elongating ketosynthase domain; KR, ketoreductase domain; MT, methyltransferase domain; ECH, enoyl- CoA hydratase/isomerase domain; A, adenylation domain; AT, trans-acyltransferase; C, condensation domain; DH, dehydratase domain; PS, pyran synthase; PCP, peptidyl carrier protein domain; TE, thioesterase domain; OR, oxidoreductase; MT, methyltransferase. Putative trans-AT docking site associated with its respective KS is indicated by arrows. Two pathways are indicated: the synthesis of the labrenzin and the onnamide A questioned to be the complete molecule of the proposed pathway. Putative functional groups are marked inside brackets and putative modifications by tailoring enzymes are colored in pink.
